Automatic matches of the figure's words to Homo sapiens gene names (unchecked): GCA, PGC, RGS2

Caption: Regulation of G protein-mediated signaling by RGS2 in the heart. Inhibitory effects of RGS2 on G protein-mediated signaling are indicated in red. Opposing regulation of adenylate cyclase by Gs (stimulatory) and Gi/o (inhibitory), and Gq/11-mediated activation of phospholipase Cβ are depicted to the left and middle, respectively. G protein-coupled receptors are shaded in blue, G proteins in pink, and effector enzymes in yellow. Endogenous neurotransmitters and peptide hormones are indicated above their respective receptors in black font, while additional experimentally used receptor agonists are in gray font. All 2nd messengers and downstream protein kinases are depicted in open boxes. Generation of cGMP via soluble or particulate guanylate cyclases (sGC and pGC, respectively) is shown to the right. Blue arrows indicate upregulation of RGS2 expression (in response to enhanced signaling via the adenylate cyclase and phospholipase C β pathways) or enhanced functionality (via cGMP-mediated phosphorylation). In contrast to acute stimulation of the Gq/11-PLCβ signaling pathway, chronically enhanced Gq/11-mediated signaling leads to RGS2 downregulation (green dashed arrow). See text for details on RGS2 as signal integrator between the Gs/Gi/o and the Gq/11signaling pathways as well as the non-GPCR cGMP signaling pathway. Abbreviations: Ach, acetylcholine; ANF, atrial natriuretic factor; Ang II, angiotensin II; AT1-R, angiotensin II receptor type 1; α1-AR, α1-adrenergic receptor; β1-AR, β1-adrenergic receptor; β2-AR, β2-adrenergic receptor; Carb, carbachol; Catech, catecholamines; cAMP, cyclic adenosine monophosphate; cGMP, cyclic guanosine monophosphate; DAG, diacylglycerol; ET-1, endothelin 1; ETA-R, endothelin receptor type A; GC-A, guanylate cyclase-coupled receptor A; IP3, inositol trisphosphate; Iso, isoproterenol; M2-R, M2 muscarinic Ach receptor; M3-R, M3 muscarinic Ach receptor; NO, nitric oxide; P, phosphorylation; PE, phenylephrine; PKA, protein kinase A; PKC, protein kinase C; PKG, protein kinase G.
Paper: Functional role, mechanisms of regulation, and therapeutic potential of regulator of G protein signaling 2 in the heart. Peng Zhang, et al. Trends Cardiovasc Med. ;24(2):85-93. PMC3948174, F1
Pathway figure: Regulation of G protein-mediated signaling by RGS2 in the heart
